Reaction: ATP + Butirosin A <-> ADP + Butirosin A phosphate (SABIO-RK)
MetaNetX Reaction: MNXR130348

Enterococcus faecalis: Phosphotransferases with an alcohol group as acceptor (EC 2.7.1), aacA-aphD (P0A0C2). Source: Prodigious substrate specificity of AAC(6')-APH(2''), an aminoglycoside antibiotic resistance determinant in enterococci and staphylococci (PMID 10021417).
  - ATP + Butirosin A => ADP + Butirosin A phosphate; rate law Michaelis-Menten; recombinant; pH 8; Km(Butirosin A) 1.16e-05 ± 1.4e-06 M, kcat 0.43 ± 0.09 s^-1, concentration(unknown compound) 0.02 mg/ml, kcat/Km(Butirosin A) 3.71e+04 M^-1 s^-1, concentration(ATP) 0.001 M